Curated chemical-gene interactions, Comparative Toxicogenomics Database (part 15 of 22)
Organism: Rattus norvegicus

- 3-nitropropionic acid inhibits the reaction [[the compound deficiency co-treated with Blood Glucose deficiency] results in decreased cellular glutamate homeostasis], in Frontal Lobe (PMID 29045497)
- Acetylcysteine inhibits the reaction [[the compound deficiency co-treated with Blood Glucose deficiency] results in decreased cellular glutamate homeostasis], in Hippocampus (PMID 29045497)
- Acetylcysteine inhibits the reaction [[the compound deficiency co-treated with Blood Glucose deficiency] results in decreased cellular glutamate homeostasis], in Frontal Lobe (PMID 29045497)
- Ceftriaxone inhibits the reaction [[the compound deficiency co-treated with Blood Glucose deficiency] results in decreased cellular glutamate homeostasis], in Hippocampus (PMID 29045497)
- Ceftriaxone inhibits the reaction [[the compound deficiency co-treated with Blood Glucose deficiency] results in decreased cellular glutamate homeostasis], in Frontal Lobe (PMID 29045497)
- [the compound deficiency co-treated with Blood Glucose deficiency] results in decreased cellular glutamate homeostasis, in Hippocampus (PMID 29045497)
- [the compound deficiency co-treated with Blood Glucose deficiency] results in decreased cellular glutamate homeostasis, in Frontal Lobe (PMID 29045497)
- [Benzo(a)pyrene co-treated with the compound] results in increased cellular lipid catabolic process, in Lung (PMID 24657529)
- BQ 788 inhibits the reaction [the compound deficiency results in increased cellular metabolic process], in Pulmonary Artery, Myocytes, Smooth Muscle, Cells, Cultured (PMID 34478853)
- NUCB2 protein inhibits the reaction [the compound results in decreased cellular metabolic process], in Pulmonary Alveoli, Epithelial Cells, Cells, Cultured (PMID 38511245)
- [the compound deficiency co-treated with Glucose deficiency] results in decreased cellular metabolic process, in Heart, Myoblasts, Cell Line (PMID 36806343)
- the compound deficiency results in decreased cellular metabolic process, in Myocytes, Cardiac, Cell Line (PMID 31629700)
- the compound deficiency results in increased cellular metabolic process, in Pulmonary Artery, Myocytes, Smooth Muscle, Cells, Cultured (PMID 34478853)
- the compound results in decreased cellular metabolic process, in Pulmonary Alveoli, Epithelial Cells, Cells, Cultured (PMID 38511245)
- qishen yiqi inhibits the reaction [[the compound deficiency co-treated with Glucose deficiency] results in decreased cellular metabolic process], in Heart, Myoblasts, Cell Line (PMID 36806343)
- saxagliptin inhibits the reaction [the compound deficiency results in decreased cellular metabolic process], in Myocytes, Cardiac, Cell Line (PMID 31629700)
- tempol inhibits the reaction [the compound deficiency results in increased cellular metabolic process], in Pulmonary Artery, Myocytes, Smooth Muscle, Cells, Cultured (PMID 34478853)
- [Corticosterone results in decreased cellular oxygen homeostasis] which results in decreased abundance of the compound, in Cerebral Cortex (PMID 22244747)
- [Corticosterone results in decreased cellular oxygen homeostasis] which results in decreased abundance of the compound, in Corpus Striatum (PMID 22244747)
- [Lipopolysaccharides results in decreased cellular oxygen homeostasis] which results in decreased abundance of the compound, in Blood (PMID 32147387)
- [Azure A affects cellular respiration] which results in increased metabolism of the compound, in Liver (PMID 33775737)
- the compound promotes the reaction [Benzo(a)pyrene results in increased cellular response to DNA damage stimulus], in Lung (PMID 24657529)
- the compound results in increased cellular response to DNA damage stimulus, in Lung (PMID 24657529)
- the compound deficiency results in increased collagen fibril organization, in Cardiovascular System (PMID 36414118)
- [the compound deficiency results in increased collagen fibril organization] which results in increased expression of COL4A1 protein, in Cardiovascular System (PMID 36414118)
- [the compound deficiency results in increased collagen fibril organization] which results in increased expression of FN1 protein, in Cardiovascular System (PMID 36414118)
- the compound deficiency affects corticosterone secretion, in Plasma (PMID 35378222)
- the compound deficiency affects corticosterone secretion, in Fetus, Plasma (PMID 35378222)
- [the compound deficiency affects corticosterone secretion] which results in increased abundance of Corticosterone, in Plasma (PMID 35378222)
- [the compound deficiency affects corticosterone secretion] which results in increased abundance of Corticosterone, in Fetus, Plasma (PMID 35378222)
- cobaltiprotoporphyrin inhibits the reaction [the compound deficiency results in increased creatine kinase activity], in Myocytes, Cardiac, Cells, Cultured (PMID 24658657)
- the compound deficiency results in increased creatine kinase activity, in Myocytes, Cardiac, Cells, Cultured (PMID 24658657)
- tin protoporphyrin IX inhibits the reaction [cobaltiprotoporphyrin inhibits the reaction [the compound deficiency results in increased creatine kinase activity]], in Myocytes, Cardiac, Cells, Cultured (PMID 24658657)
- bisphenol A diglycidyl ether inhibits the reaction [estradiol 3-benzoate inhibits the reaction [[the compound deficiency co-treated with Blood Glucose deficiency] results in decreased creatinine catabolic process]], in Serum (PMID 27363640)
- estradiol 3-benzoate inhibits the reaction [[the compound deficiency co-treated with Blood Glucose deficiency] results in decreased creatinine catabolic process], in Serum (PMID 27363640)
- [the compound deficiency co-treated with Blood Glucose deficiency] results in decreased creatinine catabolic process, in Serum (PMID 27363640)
- [the compound deficiency co-treated with Blood Glucose deficiency] results in decreased creatinine metabolic process, in Serum (PMID 25214260, 27363640)
- [[the compound deficiency co-treated with Blood Glucose deficiency] results in decreased creatinine metabolic process] which results in increased abundance of Creatinine, in Serum (PMID 25214260, 27363640)
- RSVA314 inhibits the reaction [[the compound deficiency co-treated with Blood Glucose deficiency] results in decreased creatinine metabolic process], in Serum (PMID 25214260)
- RSVA314 inhibits the reaction [[[the compound deficiency co-treated with Blood Glucose deficiency] results in decreased creatinine metabolic process] which results in increased abundance of Creatinine], in Serum (PMID 25214260)
- RSVA405 inhibits the reaction [[the compound deficiency co-treated with Blood Glucose deficiency] results in decreased creatinine metabolic process], in Serum (PMID 25214260)
- RSVA405 inhibits the reaction [[[the compound deficiency co-treated with Blood Glucose deficiency] results in decreased creatinine metabolic process] which results in increased abundance of Creatinine], in Serum (PMID 25214260)
- [Nitrites co-treated with the compound deficiency] results in increased cytochrome-c oxidase activity, in Aorta, Myocytes, Smooth Muscle, Cells, Cultured (PMID 22892143)
- norwogonin inhibits the reaction [[the compound deficiency results in increased detection of oxidative stress] which results in increased abundance of Malondialdehyde], in PC12 Cells (PMID 33413359)
- norwogonin inhibits the reaction [[the compound deficiency results in increased detection of oxidative stress] which results in increased abundance of Reactive the compound Species], in PC12 Cells (PMID 33413359)
- the compound deficiency results in increased detection of oxidative stress, in PC12 Cells (PMID 33413359)
- [the compound deficiency results in increased detection of oxidative stress] which results in increased abundance of Malondialdehyde, in PC12 Cells (PMID 33413359)
- [the compound deficiency results in increased detection of oxidative stress] which results in increased abundance of Reactive the compound Species, in PC12 Cells (PMID 33413359)
- the compound deficiency results in decreased dimethylargininase activity, in Lung (PMID 27313889)
- the compound deficiency results in increased DNA biosynthetic process, in Pulmonary Artery, Myocytes, Smooth Muscle (PMID 26476374)
- Quercetin inhibits the reaction [the compound deficiency results in increased DNA biosynthetic process], in Pulmonary Artery, Myocytes, Smooth Muscle (PMID 26476374)
- [necrostatin-1 affects the susceptibility to [the compound deficiency co-treated with Blood Glucose deficiency]] which results in decreased DNA catabolic process, endonucleolytic, in Intestinal Mucosa (PMID 29605020)
- necrostatin-1 promotes the reaction [[N-(oxo-5,6-dihydrophenanthridin-2-yl)-N,N-dimethylacetamide hydrochloride affects the susceptibility to [the compound deficiency co-treated with Blood Glucose deficiency]] which results in decreased DNA catabolic process, endonucleolytic], in Intestinal Mucosa (PMID 29605020)
- [N-(oxo-5,6-dihydrophenanthridin-2-yl)-N,N-dimethylacetamide hydrochloride affects the susceptibility to [the compound deficiency co-treated with Blood Glucose deficiency]] which results in decreased DNA catabolic process, endonucleolytic, in Intestinal Mucosa (PMID 29605020)
- N-(oxo-5,6-dihydrophenanthridin-2-yl)-N,N-dimethylacetamide hydrochloride promotes the reaction [[necrostatin-1 affects the susceptibility to [the compound deficiency co-treated with Blood Glucose deficiency]] which results in decreased DNA catabolic process, endonucleolytic], in Intestinal Mucosa (PMID 29605020)
- notoginsenoside R1 inhibits the reaction [[the compound co-treated with [the compound deficiency co-treated with Glucose deficiency]] results in increased DNA metabolic process], in Cerebral Cortex, Neurons (PMID 24720662)
- notoginsenoside R1 inhibits the reaction [[[the compound co-treated with [the compound deficiency co-treated with Glucose deficiency]] results in increased DNA metabolic process] which results in increased abundance of 8-Hydroxy-2'-Deoxyguanosine], in Cerebral Cortex, Neurons (PMID 24720662)
- [the compound co-treated with [the compound deficiency co-treated with Glucose deficiency]] results in increased DNA metabolic process, in Cerebral Cortex, Neurons (PMID 24720662)
- [[the compound co-treated with [the compound deficiency co-treated with Glucose deficiency]] results in increased DNA metabolic process] which results in increased abundance of 8-Hydroxy-2'-Deoxyguanosine, in Cerebral Cortex, Neurons (PMID 24720662)
- N-(oxo-5,6-dihydrophenanthridin-2-yl)-N,N-dimethylacetamide hydrochloride inhibits the reaction [the compound deficiency results in increased DNA modification], in Myoblasts, Cardiac, Cell Line (PMID 17131054)
- N-(oxo-5,6-dihydrophenanthridin-2-yl)-N,N-dimethylacetamide hydrochloride inhibits the reaction [[the compound deficiency results in increased DNA modification] which results in increased abundance of 8-Hydroxy-2'-Deoxyguanosine], in Myoblasts, Cardiac, Cell Line (PMID 17131054)
- the compound deficiency results in increased DNA modification, in Myoblasts, Cardiac, Cell Line (PMID 17131054)
- [the compound deficiency results in increased DNA modification] which results in increased abundance of 8-Hydroxy-2'-Deoxyguanosine, in Myoblasts, Cardiac, Cell Line (PMID 17131054)
- Amphetamine promotes the reaction [[the compound deficiency co-treated with Glucose deficiency] results in increased dopamine secretion], in Brain (PMID 23791835)
- [the compound deficiency co-treated with Glucose deficiency] results in increased dopamine secretion, in Brain (PMID 23791835)
- vanoxerine inhibits the reaction [Amphetamine promotes the reaction [[the compound deficiency co-treated with Glucose deficiency] results in increased dopamine secretion]], in Brain (PMID 23791835)
- the compound deficiency affects embryonic placenta development, in Placenta (PMID 35378222)
- ANG protein promotes the reaction [[the compound deficiency co-treated with Glucose deficiency] results in increased endonucleolytic cleavage involved in tRNA processing], in PC12 Cells (PMID 29431851)
- [the compound deficiency co-treated with Glucose deficiency] results in increased endonucleolytic cleavage involved in tRNA processing, in PC12 Cells (PMID 29431851)
- kaempferol inhibits the reaction [the compound deficiency affects erythrocyte homeostasis], in Erythrocytes (PMID 36940862)
- the compound deficiency affects erythrocyte homeostasis, in Erythrocytes (PMID 36940862)
- Carbenoxolone inhibits the reaction [[the compound deficiency co-treated with Glucose deficiency] results in increased gamma-aminobutyric acid metabolic process], in CA1 Region, Hippocampal, Interneurons, GABAergic Neurons (PMID 25966616)
- methyllycaconitine inhibits the reaction [[the compound deficiency co-treated with Glucose deficiency] results in increased gamma-aminobutyric acid metabolic process], in CA1 Region, Hippocampal, Interneurons, GABAergic Neurons (PMID 25966616)
- [the compound deficiency co-treated with Glucose deficiency] results in increased gamma-aminobutyric acid metabolic process, in CA1 Region, Hippocampal, Interneurons, GABAergic Neurons (PMID 25966616)
- the compound deficiency results in increased glucose catabolic process, in Myocytes, Cardiac, Cells, Cultured (PMID 25937560)
- Trimetazidine promotes the reaction [the compound deficiency results in increased glucose catabolic process], in Myocytes, Cardiac, Cells, Cultured (PMID 25937560)
- N-(2-(4-bromocinnamylamino)ethyl)-5-isoquinolinesulfonamide inhibits the reaction [[the compound co-treated with Glucose deficiency co-treated with 2-(4-methoxyphenyl)ethyl-2-acetamido-2-deoxyglucopyranoside] results in increased glucose import], in Hippocampus, Neurons, Cells, Cultured (PMID 24726522)
- [the compound co-treated with Glucose deficiency co-treated with 2-(4-methoxyphenyl)ethyl-2-acetamido-2-deoxyglucopyranoside] results in increased glucose import, in Hippocampus, Neurons, Cells, Cultured (PMID 24726522)
- ginsenoside Rg1 inhibits the reaction [the compound deficiency affects glutamate metabolic process], in Myocytes, Cardiac, Cell Line (PMID 26593335)
- the compound deficiency affects glutamate metabolic process, in Myocytes, Cardiac, Cell Line (PMID 26593335)
- [Blood Glucose deficiency co-treated with the compound deficiency] affects glutathione metabolic process, in Ileum (PMID 29427784)
- [[Blood Glucose deficiency co-treated with the compound deficiency] affects glutathione metabolic process] which results in decreased abundance of Glutathione, in Ileum (PMID 29427784)
- cardamonin inhibits the reaction [[the compound deficiency co-treated with Blood Glucose deficiency] results in increased glutathione metabolic process], in Liver (PMID 28966130)
- cardamonin inhibits the reaction [[[the compound deficiency co-treated with Blood Glucose deficiency] results in increased glutathione metabolic process] which results in decreased abundance of Glutathione], in Liver (PMID 28966130)
- Ethanol promotes the reaction [[[the compound deficiency co-treated with Blood Glucose deficiency] co-treated with [the compound co-treated with Blood Glucose]] affects glutathione metabolic process], in Liver (PMID 26747958)
- Ethanol promotes the reaction [[[[the compound deficiency co-treated with Blood Glucose deficiency] co-treated with [the compound co-treated with Blood Glucose]] affects glutathione metabolic process] which results in decreased abundance of Glutathione], in Liver (PMID 26747958)
- geraniol inhibits the reaction [[the compound deficiency co-treated with Blood Glucose deficiency] results in increased glutathione metabolic process], in Gastric Mucosa (PMID 24337826)
- geraniol inhibits the reaction [[[the compound deficiency co-treated with Blood Glucose deficiency] results in increased glutathione metabolic process] which results in decreased abundance of Glutathione], in Gastric Mucosa (PMID 24337826)
- Hemin inhibits the reaction [[[the compound deficiency co-treated with Blood Glucose deficiency] co-treated with [the compound co-treated with Blood Glucose]] affects glutathione metabolic process], in Liver (PMID 26747958)
- Hemin inhibits the reaction [[[[the compound deficiency co-treated with Blood Glucose deficiency] co-treated with [the compound co-treated with Blood Glucose]] affects glutathione metabolic process] which results in decreased abundance of Glutathione], in Liver (PMID 26747958)
- Hemin inhibits the reaction [[[[the compound deficiency co-treated with Blood Glucose deficiency] co-treated with [the compound co-treated with Blood Glucose]] co-treated with Ethanol] affects glutathione metabolic process], in Liver (PMID 26747958)
- Hemin inhibits the reaction [[[[[the compound deficiency co-treated with Blood Glucose deficiency] co-treated with [the compound co-treated with Blood Glucose]] co-treated with Ethanol] affects glutathione metabolic process] which results in decreased abundance of Glutathione], in Liver (PMID 26747958)
- Lansoprazole inhibits the reaction [[the compound deficiency co-treated with Blood Glucose deficiency] results in increased glutathione metabolic process], in Gastric Mucosa (PMID 24337826)
- Lansoprazole inhibits the reaction [[[the compound deficiency co-treated with Blood Glucose deficiency] results in increased glutathione metabolic process] which results in decreased abundance of Glutathione], in Gastric Mucosa (PMID 24337826)
- [the compound deficiency co-treated with Blood Glucose deficiency] affects glutathione metabolic process, in Kidney (PMID 27363640)
- [[the compound deficiency co-treated with Blood Glucose deficiency] affects glutathione metabolic process] which results in decreased abundance of Glutathione, in Kidney (PMID 27363640)
- [[the compound deficiency co-treated with Blood Glucose deficiency] co-treated with [the compound co-treated with Blood Glucose]] affects glutathione metabolic process, in Liver (PMID 26747958)
- [[[the compound deficiency co-treated with Blood Glucose deficiency] co-treated with [the compound co-treated with Blood Glucose]] affects glutathione metabolic process] which results in decreased abundance of Glutathione, in Liver (PMID 26747958)
- [[[the compound deficiency co-treated with Blood Glucose deficiency] co-treated with [the compound co-treated with Blood Glucose]] co-treated with Ethanol] affects glutathione metabolic process, in Liver (PMID 26747958)
- [[[[the compound deficiency co-treated with Blood Glucose deficiency] co-treated with [the compound co-treated with Blood Glucose]] co-treated with Ethanol] affects glutathione metabolic process] which results in decreased abundance of Glutathione, in Liver (PMID 26747958)
- [[[[the compound deficiency co-treated with Blood Glucose deficiency] co-treated with [the compound co-treated with Blood Glucose]] co-treated with Ethanol] co-treated with zinc protoporphyrin] affects glutathione metabolic process, in Liver (PMID 26747958)
- [[[[[the compound deficiency co-treated with Blood Glucose deficiency] co-treated with [the compound co-treated with Blood Glucose]] co-treated with Ethanol] co-treated with zinc protoporphyrin] affects glutathione metabolic process] which results in decreased abundance of Glutathione, in Liver (PMID 26747958)
- [the compound deficiency co-treated with Blood Glucose deficiency] results in increased glutathione metabolic process, in Liver (PMID 28966130)
- [the compound deficiency co-treated with Blood Glucose deficiency] results in increased glutathione metabolic process, in Gastric Mucosa (PMID 24337826)
- [[the compound deficiency co-treated with Blood Glucose deficiency] results in increased glutathione metabolic process] which results in decreased abundance of Glutathione, in Liver (PMID 28966130)
- [[the compound deficiency co-treated with Blood Glucose deficiency] results in increased glutathione metabolic process] which results in decreased abundance of Glutathione, in Gastric Mucosa (PMID 24337826)
- [the compound deficiency co-treated with Glucose deficiency] affects glutathione metabolic process, in Penis (PMID 23758074)
- [[the compound deficiency co-treated with Glucose deficiency] affects glutathione metabolic process] which results in decreased abundance of Glutathione, in Penis (PMID 23758074)
- Quercetin inhibits the reaction [[the compound deficiency co-treated with Glucose deficiency] affects glutathione metabolic process], in Penis (PMID 23758074)
- Quercetin inhibits the reaction [[[the compound deficiency co-treated with Glucose deficiency] affects glutathione metabolic process] which results in decreased abundance of Glutathione], in Penis (PMID 23758074)
- Resveratrol inhibits the reaction [[Blood Glucose deficiency co-treated with the compound deficiency] affects glutathione metabolic process], in Ileum (PMID 29427784)
- Resveratrol inhibits the reaction [[[Blood Glucose deficiency co-treated with the compound deficiency] affects glutathione metabolic process] which results in decreased abundance of Glutathione], in Ileum (PMID 29427784)
- zinc protoporphyrin promotes the reaction [[[[the compound deficiency co-treated with Blood Glucose deficiency] co-treated with [the compound co-treated with Blood Glucose]] co-treated with Ethanol] affects glutathione metabolic process], in Liver (PMID 26747958)
- zinc protoporphyrin promotes the reaction [[[[[the compound deficiency co-treated with Blood Glucose deficiency] co-treated with [the compound co-treated with Blood Glucose]] co-treated with Ethanol] affects glutathione metabolic process] which results in decreased abundance of Glutathione], in Liver (PMID 26747958)
- naringin inhibits the reaction [[the compound deficiency co-treated with the compound] results in decreased glutathione peroxidase activity], in Heart, Myoblasts, Cell Line (PMID 25773745)
- norwogonin inhibits the reaction [the compound deficiency results in decreased glutathione peroxidase activity], in PC12 Cells (PMID 33413359)
- [the compound deficiency co-treated with the compound] results in decreased glutathione peroxidase activity, in Heart, Myoblasts, Cell Line (PMID 25773745)
- the compound deficiency results in decreased glutathione peroxidase activity, in PC12 Cells (PMID 33413359)
- Rutin inhibits the reaction [the compound deficiency results in decreased glutathione peroxidase activity], in PC12 Cells (PMID 33413359)
- [Valproic Acid co-treated with the compound deficiency] results in increased histone H3 acetylation, in Lung (PMID 22711276)
- [Vorinostat co-treated with the compound deficiency] results in increased histone H3 acetylation, in Lung (PMID 22711276)
- [Vorinostat co-treated with the compound deficiency] results in increased histone H4 acetylation, in Lung (PMID 22711276)
- the compound deficiency results in increased hydrogen peroxide biosynthetic process, in Plasma (PMID 24492474)
- the compound deficiency results in increased hydrogen peroxide biosynthetic process, in Lung (PMID 24492474)
- Resveratrol inhibits the reaction [the compound deficiency results in increased hydrogen peroxide biosynthetic process], in Lung (PMID 24492474)
- Resveratrol inhibits the reaction [the compound deficiency results in increased hydrogen peroxide biosynthetic process], in Plasma (PMID 24492474)
- NUCB2 inhibits the reaction [the compound results in increased inflammatory response], in Lung (PMID 38511245)
- NUCB2 protein inhibits the reaction [[the compound results in increased inflammatory response] which results in increased expression of IL1B mRNA], in Lung (PMID 38511245)
- NUCB2 protein inhibits the reaction [[the compound results in increased inflammatory response] which results in increased expression of IL1B protein], in Lung (PMID 38511245)
- NUCB2 protein inhibits the reaction [[the compound results in increased inflammatory response] which results in increased expression of TNF mRNA], in Lung (PMID 38511245)
- NUCB2 protein inhibits the reaction [[the compound results in increased inflammatory response] which results in increased expression of TNF protein], in Lung (PMID 38511245)
- the compound results in increased inflammatory response, in Lung (PMID 38511245)
- [the compound results in increased inflammatory response] which results in increased expression of IL1B mRNA, in Lung (PMID 38511245)
- [the compound results in increased inflammatory response] which results in increased expression of IL1B protein, in Lung (PMID 38511245)
- [the compound results in increased inflammatory response] which results in increased expression of TNF mRNA, in Lung (PMID 38511245)
- [the compound results in increased inflammatory response] which results in increased expression of TNF protein, in Lung (PMID 38511245)
- necrostatin-1 inhibits the reaction [[the compound deficiency co-treated with Blood Glucose deficiency] results in decreased intestinal epithelial structure maintenance], in Intestinal Mucosa (PMID 29605020)
- necrostatin-1 promotes the reaction [N-(oxo-5,6-dihydrophenanthridin-2-yl)-N,N-dimethylacetamide hydrochloride inhibits the reaction [[the compound deficiency co-treated with Blood Glucose deficiency] results in decreased intestinal epithelial structure maintenance]], in Intestinal Mucosa (PMID 29605020)
- N-(oxo-5,6-dihydrophenanthridin-2-yl)-N,N-dimethylacetamide hydrochloride inhibits the reaction [[the compound deficiency co-treated with Blood Glucose deficiency] results in decreased intestinal epithelial structure maintenance], in Intestinal Mucosa (PMID 29605020)
- N-(oxo-5,6-dihydrophenanthridin-2-yl)-N,N-dimethylacetamide hydrochloride promotes the reaction [necrostatin-1 inhibits the reaction [[the compound deficiency co-treated with Blood Glucose deficiency] results in decreased intestinal epithelial structure maintenance]], in Intestinal Mucosa (PMID 29605020)
- [the compound deficiency co-treated with Blood Glucose deficiency] results in decreased intestinal epithelial structure maintenance, in Intestinal Mucosa (PMID 29605020)
- [[Blood Glucose deficiency co-treated with the compound deficiency] results in increased negative regulation of digestive system process] which results in decreased intestinal motility, in Gastrointestinal Tract (PMID 29427784)
- cobaltiprotoporphyrin inhibits the reaction [the compound deficiency results in increased lactate dehydrogenase activity], in Myocytes, Cardiac, Cells, Cultured (PMID 24658657)
- norwogonin inhibits the reaction [the compound deficiency results in increased lactate dehydrogenase activity], in PC12 Cells, Extracellular Fluid (PMID 33413359)
- [the compound deficiency co-treated with Glucose deficiency] results in increased lactate dehydrogenase activity, in Heart, Myoblasts, Cell Line (PMID 36806343)
- the compound deficiency results in increased lactate dehydrogenase activity, in Myocytes, Cardiac, Cells, Cultured (PMID 24658657)
- the compound deficiency results in increased lactate dehydrogenase activity, in PC12 Cells, Extracellular Fluid (PMID 33413359)
- qishen yiqi inhibits the reaction [[the compound deficiency co-treated with Glucose deficiency] results in increased lactate dehydrogenase activity], in Heart, Myoblasts, Cell Line (PMID 36806343)
- Rutin inhibits the reaction [the compound deficiency results in increased lactate dehydrogenase activity], in PC12 Cells, Extracellular Fluid (PMID 33413359)
- tin protoporphyrin IX inhibits the reaction [cobaltiprotoporphyrin inhibits the reaction [the compound deficiency results in increased lactate dehydrogenase activity]], in Myocytes, Cardiac, Cells, Cultured (PMID 24658657)
- cardamonin inhibits the reaction [[the compound deficiency co-treated with Blood Glucose deficiency] results in increased leukocyte chemotaxis involved in inflammatory response], in Liver (PMID 28966130)
- [the compound deficiency co-treated with Blood Glucose deficiency] results in increased leukocyte chemotaxis involved in inflammatory response, in Liver (PMID 28966130)
- Carbonyl Cyanide p-Trifluoromethoxyphenylhydrazone inhibits the reaction [the compound deficiency results in increased lipid catabolic process], in Astrocytes, Mitochondria, Cells, Cultured (PMID 26203141)
- [the compound deficiency co-treated with Glucose deficiency] results in increased lipid catabolic process, in Heart, Myoblasts (PMID 23165319)
- [[the compound deficiency co-treated with Glucose deficiency] results in increased lipid catabolic process] which affects the abundance of Malondialdehyde, in Heart, Myoblasts (PMID 23165319)
- the compound deficiency results in increased lipid catabolic process, in Astrocytes, Mitochondria, Cells, Cultured (PMID 26203141)
- the compound deficiency results in increased lipid catabolic process, in Lung (PMID 27313889)
- [Antagomirs results in decreased expression of MIR30C1 mRNA] promotes the reaction [[[the compound deficiency co-treated with Blood Glucose deficiency] co-treated with [the compound co-treated with Blood Glucose]] results in increased lipid oxidation], in Myocardium (PMID 34217758)
- [Antagomirs results in decreased expression of MIR30C1 mRNA] promotes the reaction [[[[the compound deficiency co-treated with Blood Glucose deficiency] co-treated with [the compound co-treated with Blood Glucose]] results in increased lipid oxidation] which results in increased abundance of Malondialdehyde], in Myocardium (PMID 34217758)
- [Antagomirs results in decreased expression of MIR30C1 mRNA] promotes the reaction [[the compound deficiency co-treated with the compound] results in increased lipid oxidation], in Myocytes, Cardiac (PMID 34217758)

Compound: Oxygen (MeSH D010100)
